MNXR109542: 4-sulfolactone lyase

Reaction: 2 H(+) (MNXM1) + 4-sulfomuconolactone (MNXM5374) = 3-Sulfomuconate (MNXM5530)
Mass and charge balanced.
EC numbers: 5.5.1.-

The same reaction in each source database:
- KEGG R05394 (4-sulfolactone lyase): 3-Sulfomuconate <=> 4-Sulfolactone
- MetaCyc RXN-9732: H+ + 3-sulfomuconate => 4-sulfomuconolactone
- ModelSEED rxn03695 (4-Sulfolactone lyase; R05394): H+ + 3-Sulfomuconate = 4-Sulfolactone
